Organism: Xylella fastidiosa (strain 9a5c)

Sub-pathway: 5-phospho-alpha-D-ribose 1-diphosphate from D-ribose 5-phosphate (route I)
Step 1 of 1: Ribose-phosphate pyrophosphokinase, gene prs (XF_2644), UniProt Q9PA76, EC 2.7.6.1
  D-ribose 5-phosphate + ATP = 5-phospho-alpha-D-ribose 1-diphosphate + AMP + H(+) [RHEA:15609]
  Cofactors: Mg(2+)
  Location: Cytoplasm
  Evidence for the pathway: by sequence model

Pathway: 5-phospho-alpha-D-ribose 1-diphosphate biosynthesis (metabolic intermediate biosynthesis) in Xylella fastidiosa (strain 9a5c).
